PRKD3, protein kinase D3 (Homo sapiens)
=======================================

Lipid-related gene in the LIPID MAPS Proteome Database (LMP001236). Gene ID 23683. UniProt O94806.

Synonyms: EPK2; PKC-NU; PKD3; PRKCN; nPKC-NU
Alternate names: serine/threonine-protein kinase D3; protein kinase EPK2; protein kinase C, nu; protein kinase C nu type; protein-serine/threonine kinase
Map Location: 2p21
EC Number: 2.7.11.13
Summary: Protein kinase C (PKC) is a family of serine- and threonine-specific protein kinases that can be activated by calcium and the second messenger diacylglycerol. PKC family members phosphorylate a wide variety of protein targets and are known to be involved in diverse cellular signaling pathways. PKC family members also serve as major receptors for phorbol esters, a class of tumor promoters. Each member of the PKC family has a specific expression profile and is believed to play a distinct role. The protein encoded by this gene is one of the PKC family members. This kinase can be activated rapidly by the agonists of G protein-coupled receptors. It resides in both cytoplasm and nucleus, and its nuclear accumulation is found to be dramatically enhanced in response to its activation. This kinase can also be activated after B-cell antigen receptor (BCR) engagement, which requires intact phopholipase C gamma and the involvement of other PKC family members. [provided by RefSeq, Jul 2008]
Catalytic Activity: ATP + a protein = ADP + a phosphoprotein.
Cofactor: Name=Mg(2+); Xref=ChEBI
Enzyme Regulation: Activated by DAG and phorbol esters. Phorbol- ester/DAG-type domains 1 and 2 bind both DAG and phorbol ester with high affinity and mediate translocation to the cell membrane. Autophosphorylation of Ser-735 and phosphorylation of Ser-731 by PKC relieves auto-inhibition by the PH domain.
Function: Converts transient diacylglycerol (DAG) signals into prolonged physiological effects, downstream of PKC. Involved in resistance to oxidative stress (By similarity).
Similarity: Belongs to the protein kinase superfamily. CAMK Ser/Thr protein kinase family. PKD subfamily.
Similarity: Contains 1 PH domain. {ECO
Similarity: Contains 1 protein kinase domain.
Similarity: Contains 2 phorbol-ester/DAG-type zinc fingers.
Subcellular Location: Cytoplasm . Membrane . Note=Translocation to the cell membrane is required for kinase activation.
Tissue Specificity: Ubiquitous.
KEGG pathways: Rap1 signaling pathway
GO function: ATP binding (IEA); metal ion binding (IEA); protein kinase C activity (TAS)
GO process: intracellular signal transduction (IEA); protein kinase C-activating G-protein coupled receptor signaling pathway (TAS); protein phosphorylation (TAS)
GO component: cytoplasm (IDA); membrane (IEA); nucleus (IDA)
Domains: Diacylglycerol/phorbol-ester binding; Pleckstrin homology domain; Pleckstrin homology-like domain; Protein kinase, ATP binding site; Protein kinase C-like, phorbol ester/diacylglycerol-binding domain; Protein_Kinase_C_mu-related; Protein kinase domain; Protein kinase-like domain; Serine/threonine/dual specificity protein kinase, catalytic domain; Serine/threonine-protein kinase, active site